Pathway figure: Schematic model proposing a differentiated cell as the cell of origin of skin squamous cell carcinoma (SCC)
Paper: Long-Lived Epidermal Cancer-Initiating Cells. Marina Youssef, et al. Int J Mol Sci. 2017 Jul;18(7):1369. PMC5535862, Figure 1
Candidate Homo sapiens genes, from OCR of the figure and alias matching: GRHL3, CIC, PTEN, MTOR

Caption: Schematic model proposing a differentiated cell as the cell of origin of skin squamous cell carcinoma (SCC). Cancer growth of Grhl3-deficient cells is dependent on the miR-21/GRHL3/PTEN/AKT/mTOR signalling pathway in skin SCC. Middle and right panels: GRHL3 (highlighted by a red circle is a key tumour suppressor preventing the onset of skin SCC arising from differentiated epithelial cells. Normally GRHL3 (highlighted in red circle) stands at the apex of a tumour suppressor pathway encompassing PTEN. When miR-21 is upregulated in response to ultraviolet radiation, HPV infection or inflammatory responses, it inhibits expression of GRHL3 and PTEN, both directly and indirectly. Normally PTEN itself inhibits AKT activation driven by the PI3K pathway. Loss of PTEN leads to dysregulated activation of AKT and mTOR complex to activate S6 kinase, which stimulates ribosome biogenesis to facilitate the increased metabolic needs of cancer cells. The RAS oncogene is presumed to activate both AKT and MAPK pathways, leading to direct and indirect (via mTOR) increase in ribosome biogenesis; Left Panel: Loss of GRHL3 is thought to lead to a cancer-initiating cell (CIC) with self-renewing potential as indicated by the curved arrows. Further oncogenic “hits” induces a cancer stem cell (CSC) with self-renewing potential, which is ultimately the source cell for SCC.
